Pathway figure: Olive oil polyphenol metabolites that can be detected in human plasma by using UPLC-MS/MS after EVOO
Paper: An interventional pilot study protocol on the effect of extra virgin olive oil on women with preeclampsia risk. Yaniv S. Ovadia, et al. Ann Transl Med. 2026 Feb 25;14(1). PMC12981995, F1

Caption: Olive oil polyphenol metabolites that can be detected in human plasma by using UPLC-MS/MS after EVOO. The figure shows the compounds that can be detected and quantified in human plasma (following EVOO consumption) using UPLC-MS/MS by the Targeted Metabolomics Unit at the Weizmann Institute of Science. Arrows may represent a direct or an indirect metabolic pathway. ACT, O-acetyltransferase; COMT, O-catechol methyl transferase; EVOO, extra virgin olive oil; HT, hydroxytyrosol; HTAc, hydroxytyrosol acetate; HVA, homovanillyl alcohol; HVAAc, homovanillyl alcohol acetate; SF, sulfotransferase; T, tyrosol; UPLC-MS/MS, ultra-high performance liquid chromatography coupled with tandem mass spectrometry
